A compound

[Properties]
- Formula: C8H13NO4
- Exact mass: 187.0845
- Mol weight: 187.19

[Pathways]
- Two-component system (map02020)

[Classification]
- Lipids > FA  Fatty acyls > FA08 Fatty amides > FA0803 Fatty acyl homoserine lactones

The compound described above: N-(3-(S)-Hydroxybutyryl)homoserine lactone
KEGG compound C11842

[Cross-references]
- PubChem: 14004
- ChEBI: 29637
- LIPIDMAPS: LMFA08030005
- NIKKAJI: J2.777.594B
